Pathway: chlorophyll biosynthesis (light-independent)
Organism: Nephrolepis exaltata (Boston sword fern) (Polypodium exaltatum)

Class: Porphyrin-containing compound metabolism

Member: Light-independent protochlorophyllide reductase subunit B, gene chlB, UniProt P37850, EC 1.3.7.7
  chlorophyllide a + oxidized 2[4Fe-4S]-[ferredoxin] + 2 ADP + 2 phosphate = protochlorophyllide a + reduced 2[4Fe-4S]-[ferredoxin] + 2 ATP + 2 H2O [RHEA:28202]
  Cofactors: [4Fe-4S] cluster
  Location: Plastid, chloroplast
